Pathway figure: TCSCs ecological niche
Paper: Crosstalk between thyroid CSCs and immune cells: basic principles and clinical implications. Xiaoxiao Li, et al. Front Immunol. 2024;15(NA). PMC11703838, F3
Text mining of the figure suggests these Homo sapiens genes: CXCL10, CXCL11, CXCL12, CXCL13, CXCL14, CXCL9, PF4, CXCL1, CXCL2, CXCL3, CXCL5, CXCL6, CXCL8, PPBP, ATP8A2, TMPRSS11D, GPI, CMA1, SLC16A1, MCAT, MCTS1, SLC16A4, SLC16A3, SLC2A1, KAT2B, SPACA9, SPG21

Caption: TCSCs ecological niche. (A) immune microenvironment. Through paracrine signaling or direct cell-to-cell contact, TCSCs communicate with immune cell cells in a variety of complex ways. This interaction influences the TME immune landscape’s formation and evolution and, to some extent, shapes the TCSCs’ capacity for self-renewal and multidirectional differentiation. (B) hypoxic microenvironment. Rapid tumor growth, pathologic angiogenesis, and stromal fibrosis all contribute to the TC’s inadequate oxygen supply in some areas. HIF-1α mediates hypoxia to suppress anti-tumor immunity and enhance the dryness of cancer cells, promoting the stem cell-like properties of thyroid cancer. (C) metabolic microenvironment. Through metabolic reprogramming, TCSCs effectively use scarce nutritional resources, such as glucose and glutamine, to satisfy the need for fast multiplication. However, the metabolic wastes they generate, including lactate and ROS, can also impair immune cell function. (D) acidic microenvironment. TCSCs accelerate the advancement of TC by increasing the production of lactic acid and the glycolytic pathway. This, in conjunction with protons and carbonic acid, creates an acidic milieu that supports TCSCs survival and impair immune cell function and provide an immunosuppressive environment that promotes the growth of tumors
